Reaction: H+ + NADPH + Pyridine-3-aldehyde <-> NADP+ + 3-Pyridinemethanol (SABIO-RK)
MetaNetX Reaction: MNXR132894
Rhea Reaction: 58779

Canis familiaris: trans-1,2-dihydrobenzene-1,2-diol dehydrogenase (EC 1.3.1.20), DHDH (Q9TV68). Source: Purification and characterization of dimeric dihydrodiol dehydrogenase from dog liver (PMID 7852295).
  - NADPH + Pyridine-3-aldehyde + H+ => 3-Pyridinemethanol + NADP+; tissue liver; rate law Michaelis-Menten; pH 7.5, 25 °C; Vmax/Km(Pyridine-3-aldehyde) 0.05667 l g^-1 s^-1, concentration(NADPH) 0.0001 M, Vmax 0.000115 mol s^-1 g^-1, Km(Pyridine-3-aldehyde) 0.002 M
Cavia porcellus: carbonyl reductase (NADPH) (EC 1.1.1.184). Source: Purification and characterization of a novel pyrazole-sensitive carbonyl reductase in guinea pig lung (PMID 6753749).
  - NADPH + Pyridine-3-aldehyde => 3-Pyridinemethanol + NADP+; tissue lung; rate law Michaelis-Menten; pH 6, 25 °C; Vmax 0.0001317 katal g^-1, concentration(NADPH) 8e-05 M, Km(Pyridine-3-aldehyde) 1.5e-05 M
Homo sapiens: glucuronate reductase (EC 1.1.1.19). Source: Polyol-pathway enzymes of human brain. Partial purification and properties of aldose reductase and hexonate dehydrogenase (PMID 6773519).
  - NADPH + H+ + Pyridine-3-aldehyde => NADP+ + 3-Pyridinemethanol; tissue brain; rate law Michaelis-Menten; pH 6.2, 30 °C; Km(Pyridine-3-aldehyde) 0.0012 M, concentration(NADPH) 0.00012 M
Homo sapiens: alcohol dehydrogenase (NADP+) (EC 1.1.1.2).
  - NADPH + Pyridine-3-aldehyde + H+ => NADP+ + 3-Pyridinemethanol; rate law Michaelis-Menten; recombinant; pH 7, 25 °C; kcat/Km(Pyridine-3-aldehyde) 100 M^-1 s^-1, Km(Pyridine-3-aldehyde) 0.000259 ± 4e-06 M, kcat 0.03333 ± 0.001667 s^-1, concentration(NADPH) 0.0002 M
  - NADPH + H+ + Pyridine-3-aldehyde => NADP+ + 3-Pyridinemethanol; rate law Michaelis-Menten; recombinant; pH 7, 25 °C; Km(Pyridine-3-aldehyde) 0.000597 ± 1.5e-05 M, kcat/Km(Pyridine-3-aldehyde) 1e+04 M^-1 s^-1, concentration(NADPH) 0.0002 M, kcat 6.183 ± 0.2 s^-1
Homo sapiens: alcohol dehydrogenase (NADP+) (EC 1.1.1.2). Source: Purification and properties of aldehyde reductases from human placenta (PMID 3890957).
  - NADPH + Pyridine-3-aldehyde + H+ => NADP+ + 3-Pyridinemethanol; tissue placenta; pH 7, 37 °C; Km(Pyridine-3-aldehyde) 0.00861 M, concentration(NADPH) 0.0001 M
Homo sapiens: alcohol dehydrogenase (NADP+) (EC 1.1.1.2). Source: Purification and properties of human liver aldehyde reductases (PMID 6753936).
  - H+ + NADPH + Pyridine-3-aldehyde => 3-Pyridinemethanol + NADP+; tissue liver; rate law Michaelis-Menten; pH 5.3, 37 °C; Km(Pyridine-3-aldehyde) 0.00118 M, concentration(NADPH) 0.0001 M
Homo sapiens: alcohol dehydrogenase (NADP+) (EC 1.1.1.2), AKR1A1 (P14550). Source: Purification and properties of aldehyde reductases from human placenta (PMID 3890957).
  - H+ + NADPH + Pyridine-3-aldehyde => 3-Pyridinemethanol + NADP+; tissue placenta; pH 5.3, 37 °C; Km(Pyridine-3-aldehyde) 2e-05 M, concentration(NADPH) 0.0001 M
Homo sapiens: alcohol dehydrogenase (NADP+) (EC 1.1.1.2), AKR1A1 (P14550). Source: Purification and properties of human liver aldehyde reductases (PMID 6753936).
  - Pyridine-3-aldehyde + H+ + NADPH => NADP+ + 3-Pyridinemethanol; tissue liver; rate law Michaelis-Menten; pH 7, 37 °C; concentration(NADPH) 0.0001 M, Km(Pyridine-3-aldehyde) 0.000606 M
Homo sapiens: aldehyde reductase (EC 1.1.1.21), AKR1B10 (O60218). Source: Identification and characterization of a novel human aldose reductase-like gene (PMID 9565553).
  - NADPH + H+ + Pyridine-3-aldehyde => 3-Pyridinemethanol + NADP+; rate law Michaelis-Menten; recombinant; pH 7, 30 °C; kcat 38.4 s^-1, concentration(Pyridine-3-aldehyde) 0 to 0.004 M, Km(Pyridine-3-aldehyde) 1e-06 M, concentration(NADPH) 0.0002 M
Homo sapiens: aldehyde reductase (EC 1.1.1.21), AKR1B1 (P15121). Source: Identification and characterization of a novel human aldose reductase-like gene (PMID 9565553).
  - H+ + Pyridine-3-aldehyde + NADPH => NADP+ + 3-Pyridinemethanol; rate law Michaelis-Menten; recombinant; pH 6.2, 30 °C; Km(Pyridine-3-aldehyde) 2e-06 M, kcat 10.3 s^-1, concentration(NADPH) 0.0002 M, concentration(Pyridine-3-aldehyde) 0 to 0.004 M
Homo sapiens: 3alpha-hydroxysteroid dehydrogenase (A-specific) (EC 1.1.1.213), AKR1C2 (P52895). Source: Structural and functional comparison of two human liver dihydrodiol dehydrogenases associated with 3 alpha-hydroxysteroid dehydrogenase activity (PMID 1554355).
  - H+ + NADPH + Pyridine-3-aldehyde => 3-Pyridinemethanol + NADP+; tissue liver; rate law Michaelis-Menten; pH 7.4, 25 °C; concentration(NADPH) 0.0001 M, Km(Pyridine-3-aldehyde) 5.7e-05 M, kcat 0.03167 s^-1
Homo sapiens: 3alpha-hydroxysteroid dehydrogenase (B-specific) (EC 1.1.1.50), AKR1C4 (P17516). Source: Structural and functional comparison of two human liver dihydrodiol dehydrogenases associated with 3 alpha-hydroxysteroid dehydrogenase activity (PMID 1554355).
  - NADPH + Pyridine-3-aldehyde + H+ => 3-Pyridinemethanol + NADP+; tissue liver; rate law Michaelis-Menten; pH 7.4, 25 °C; concentration(NADPH) 0.0001 M, Km(Pyridine-3-aldehyde) 0.00033 M, kcat 0.1667 s^-1
Mus musculus: With NAD(+) or NADP(+) as acceptor (EC 1.1.1). Source: Mouse liver dihydrodiol dehydrogenases. Identity of the predominant and a minor form with 17 beta-hydroxysteroid dehydrogenase and aldehyde reductase (PMID 3276326).
  - NADPH + H+ + Pyridine-3-aldehyde => 3-Pyridinemethanol + NADP+; tissue liver; pH 6, 25 °C; Km(Pyridine-3-aldehyde) 0.0011 M, concentration(NADPH) 8e-05 M, Vmax 0.0006317 mol s^-1 g^-1
Mus musculus: With NAD(+) or NADP(+) as acceptor (EC 1.1.1), Akr1c21 (Q91WR5). Source: Mouse liver dihydrodiol dehydrogenases. Identity of the predominant and a minor form with 17 beta-hydroxysteroid dehydrogenase and aldehyde reductase (PMID 3276326).
  - NADPH + H+ + Pyridine-3-aldehyde => NADP+ + 3-Pyridinemethanol; tissue liver; pH 6, 25 °C; concentration(NADPH) 8e-05 M, Km(Pyridine-3-aldehyde) 0.000103 M, Vmax 1.05e-05 mol s^-1 g^-1
Mus musculus: carbonyl reductase (NADPH) (EC 1.1.1.184).
  - NADPH + H+ + Pyridine-3-aldehyde => NADP+ + 3-Pyridinemethanol; rate law Sequential ordered Bi Bi; recombinant; pH 7, 25 °C; Km(NADPH) 1.1e-06 M, Km(Pyridine-3-aldehyde) 1.7e-05 M, kcat/Km(NADPH) 1.1e+06 M^-1 s^-1, kcat/Km(Pyridine-3-aldehyde) 6.9e+04 M^-1 s^-1, Kd(NADPH) 1.5e-06 M, kcat 1.2 s^-1
  - H+ + NADPH + Pyridine-3-aldehyde => 3-Pyridinemethanol + NADP+; rate law Competitive product inhibition; recombinant; pH 7, 25 °C; Ki(NADP+) 1e-06 M, concentration(Pyridine-3-aldehyde) 0.005 M
  - H+ + NADPH + Pyridine-3-aldehyde => 3-Pyridinemethanol + NADP+; rate law Competitive inhibition; recombinant; pH 7, 25 °C; concentration(Pyridine-3-aldehyde) 0.005 M, Ki(Adenosine 2'-phosphate) 9e-06 M
Mus musculus: carbonyl reductase (NADPH) (EC 1.1.1.184), Cbr2 (P08074). Source: Enzymatic characteristics and subcellular distribution of a short-chain dehydrogenase/reductase family protein, P26h, in hamster testis and epididymis (PMID 11141073).
  - NADPH + Pyridine-3-aldehyde + H+ => NADP+ + 3-Pyridinemethanol; tissue lung; rate law Michaelis-Menten; pH 7, 25 °C; Km(Pyridine-3-aldehyde) 1.7e-05 M, concentration(NADPH) 0.0001 M, Vmax/Km(Pyridine-3-aldehyde) 2.7 katal M^-1 g^-1, Vmax 4.617e-05 katal g^-1
Mus musculus: alcohol dehydrogenase (NADP+) (EC 1.1.1.2). Source: Resolution and partial characterization of two aldehyde reductases of mammalian liver (PMID 15991).
  - NADPH + Pyridine-3-aldehyde => NADP+ + 3-Pyridinemethanol; tissue liver; pH 6.4, 25 °C; Km(Pyridine-3-aldehyde) 0.00025 M, concentration(NADPH) 7.5e-05 M, Vmax 0.004767 katal l^-1
Mus musculus: alcohol dehydrogenase (NADP+) (EC 1.1.1.2), Akr1a1 (Q9JII6). Source: Resolution and partial characterization of two aldehyde reductases of mammalian liver (PMID 15991).
  - NADPH + Pyridine-3-aldehyde => NADP+ + 3-Pyridinemethanol; tissue liver; pH 5.4, 25 °C; Km(Pyridine-3-aldehyde) 7.1e-05 M, concentration(NADPH) 7.5e-05 M, Vmax 3.3e-05 katal l^-1
Oryctolagus cuniculus: carbonyl reductase (NADPH) (EC 1.1.1.184).
  - Pyridine-3-aldehyde + NADPH + H+ => NADP+ + 3-Pyridinemethanol; pH 5, 25 °C; concentration(NADPH) 8e-05 M, concentration(Pyridine-3-aldehyde) 0 to 0.001 M, Km(Pyridine-3-aldehyde) 0.00014 M
  - Pyridine-3-aldehyde + NADPH + H+ => 3-Pyridinemethanol + NADP+; pH 5.4, 25 °C; concentration(NADPH) 8e-05 M, Km(Pyridine-3-aldehyde) 0.0045 M, concentration(Pyridine-3-aldehyde) 0 to 0.001 M
  - H+ + Pyridine-3-aldehyde + NADPH => 3-Pyridinemethanol + NADP+; pH 6, 25 °C; concentration(NADPH) 8e-05 M, concentration(Pyridine-3-aldehyde) 0 to 0.001 M, Km(Pyridine-3-aldehyde) 0.00097 M
Oryctolagus cuniculus: aldehyde reductase (EC 1.1.1.21).
  - H+ + Pyridine-3-aldehyde + NADPH => 3-Pyridinemethanol + NADP+; pH 6, 25 °C; concentration(Pyridine-3-aldehyde) 0 to 0.001 M, Km(Pyridine-3-aldehyde) 9.3e-05 M, concentration(NADPH) 8e-05 M
Schizosaccharomyces pombe: pyridoxine 4-dehydrogenase (EC 1.1.1.65).
  - H+ + NADPH + Pyridine-3-aldehyde => 3-Pyridinemethanol + NADP+; rate law Michaelis-Menten; pH 7.5, 37 °C; concentration(NADPH) 0.0002 M, kcat/Km(Pyridine-3-aldehyde) 9.683 M^-1 s^-1, kcat 0.003383 s^-1, Km(Pyridine-3-aldehyde) 0.000349 ± 2.9e-05 M
Tetrahymena pyriformis: 20alpha-hydroxysteroid dehydrogenase (EC 1.1.1.149), P35430. Source: Purification and characterization of a novel dimeric 20 alpha-hydroxysteroid dehydrogenase from Tetrahymena pyriformis (PMID 8280099).
  - Pyridine-3-aldehyde + H+ + NADPH => NADP+ + 3-Pyridinemethanol; rate law Michaelis-Menten; recombinant; pH 6.5, 25 °C; Km(Pyridine-3-aldehyde) 8.1e-05 M, Vmax 0.0003333 mol s^-1 g^-1, concentration(NADPH) 0.0001 M, Vmax/Km(Pyridine-3-aldehyde) 4.167 l g^-1 s^-1